Gphn (MGI:MGI:109602)
GO-CAM causal activity model. Organism: Mus musculus.

Annotated activities:
- Gphn has cytoskeletal protein binding [author statement supported by traceable reference: PMID 10531433]
- Gphn acts causally upstream of or within glycine receptor clustering (occurs in spinal cord; occurs in motor neuron) [mutant phenotype: PMID 9812897]
- Gphn acts causally upstream of or within establishment of synaptic specificity at neuromuscular junction [mutant phenotype: PMID 10531433]
- Gphn acts causally upstream of or within gamma-aminobutyric acid receptor clustering (occurs in dendrite; occurs in hippocampus; input PR:000044498) [genetic interaction: PMID 19723286]
- Gphn acts causally upstream of or within Mo-molybdopterin cofactor biosynthetic process (occurs in intestine) [mutant phenotype: PMID 9812897]
- Gphn acts causally upstream of or within Mo-molybdopterin cofactor biosynthetic process [sequence orthology: GO_REF:0000008]
- Gphn acts causally upstream of or within gamma-aminobutyric acid receptor clustering (occurs in dendrite; occurs in hippocampus; input Glra3) [genetic interaction: PMID 19723286]
- Gphn acts causally upstream of or within Mo-molybdopterin cofactor biosynthetic process (occurs in liver) [mutant phenotype: PMID 9812897]
- Gphn has molybdopterin adenylyltransferase activity [sequence orthology: GO_REF:0000008]
- Gphn has molybdopterin molybdotransferase activity [sequence orthology: GO_REF:0000008]
- Gphn has protein binding; input Nlgn2; occurs in hippocampus [physical interaction: PMID 29107521]
Other statements:
- Gphn (located in GABA-ergic synapse) [direct assay: PMID 29107521]
- Gphn (located in dendrite) [direct assay: PMID 24554721]
- Gphn (located in extrinsic component of plasma membrane) [author statement supported by traceable reference: PMID 9089277]
- Gphn (located in inhibitory synapse (part of motor neuron)) [direct assay: PMID 9812897]
- Gphn (located in inhibitory synapse) [sequence orthology: PMID 21119615]
- Gphn (located in intracellular anatomical structure) [direct assay: PMID 17145751]
- Gphn (located in neuronal cell body) [direct assay: PMID 24554721]
- Gphn (located in postsynapse) [direct assay: PMID 24554721]